Drug: Pramipexole dihydrochloride (USP)
KEGG drug D00559
Also called: Pramipexole hydrochloride hydrate (JAN); Pramipexole dihydrochloride monohydrate; Mirapex (TN)

[Properties]
- Formula: C10H17N3S. 2HCl. H2O
- Exact mass: 301.0782
- Mol weight: 302.26

[Efficacy]
- Antidepressant, Antiparkinsonian, Dopamine receptor agonist

[Diseases]
- Parkinson disease
- Restless legs syndrome

[Targets]
- DRD2
- DRD3
- DRD4

[Pathways of the targets]
- Neuroactive ligand-receptor interaction (hsa04080)
- Dopaminergic synapse (hsa04728)
- Parkinson disease (hsa05012)

[Class]
- Neuropsychiatric agent
- DG01472  Dopamine agonist
- DG01967  Antiparkinson agent

[Products]
- PRAMIPEXOLE (Camber Pharmaceuticals), PRAMIPEXOLE DIHYDROCHLORIDE (A-S Medication Solutions), PRAMIPEXOLE DIHYDROCHLORIDE (A-S Medication Solutions), PRAMIPEXOLE DIHYDROCHLORIDE (A-S Medication Solutions), PRAMIPEXOLE DIHYDROCHLORIDE (Alembic Pharmaceuticals Limited), PRAMIPEXOLE DIHYDROCHLORIDE (Alembic Pharmaceuticals Limited), PRAMIPEXOLE DIHYDROCHLORIDE (Alembic Pharmaceuticals Limited), PRAMIPEXOLE DIHYDROCHLORIDE (Alembic Pharmaceuticals), PRAMIPEXOLE DIHYDROCHLORIDE (Alembic Pharmaceuticals), PRAMIPEXOLE DIHYDROCHLORIDE (American Health Packaging), PRAMIPEXOLE DIHYDROCHLORIDE (Aurobindo Pharma Limited), PRAMIPEXOLE DIHYDROCHLORIDE (Bryant Ranch Prepack), PRAMIPEXOLE DIHYDROCHLORIDE (Bryant Ranch Prepack), PRAMIPEXOLE DIHYDROCHLORIDE (Bryant Ranch Prepack), PRAMIPEXOLE DIHYDROCHLORIDE (Bryant Ranch Prepack), PRAMIPEXOLE DIHYDROCHLORIDE (Bryant Ranch Prepack), PRAMIPEXOLE DIHYDROCHLORIDE (Bryant Ranch Prepack), PRAMIPEXOLE DIHYDROCHLORIDE (Bryant Ranch Prepack), PRAMIPEXOLE DIHYDROCHLORIDE (Bryant Ranch Prepack), PRAMIPEXOLE DIHYDROCHLORIDE (Bryant Ranch Prepack), PRAMIPEXOLE DIHYDROCHLORIDE (Bryant Ranch Prepack), PRAMIPEXOLE DIHYDROCHLORIDE (Dr. Reddy's Laboratories Limited), PRAMIPEXOLE DIHYDROCHLORIDE (Glenmark Pharmaceuticals), PRAMIPEXOLE DIHYDROCHLORIDE (Golden State Medical Supply), PRAMIPEXOLE DIHYDROCHLORIDE (Ingenus Pharmaceuticals), PRAMIPEXOLE DIHYDROCHLORIDE (Macleods Pharmaceuticals Limited), PRAMIPEXOLE DIHYDROCHLORIDE (Macleods Pharmaceuticals Limited), PRAMIPEXOLE DIHYDROCHLORIDE (Major Pharmaceuticals), PRAMIPEXOLE DIHYDROCHLORIDE (NCS HealthCare of KY), PRAMIPEXOLE DIHYDROCHLORIDE (NorthStar RxLLC), PRAMIPEXOLE DIHYDROCHLORIDE (Rising Pharma Holdings), PRAMIPEXOLE DIHYDROCHLORIDE (ScieGen Pharmaceuticals), PRAMIPEXOLE DIHYDROCHLORIDE (Strides Pharma Science Limited), PRAMIPEXOLE DIHYDROCHLORIDE (Torrent Pharmaceuticals Limited), PRAMIPEXOLE DIHYDROCHLORIDE (Unichem Pharmaceuticals (USA)), PRAMIPEXOLE DIHYDROCHLORIDE (Vitruvias Therapeutics), PRAMIPEXOLE DIHYDROCHLORIDE (Xiamen LP Pharmaceutical)

[Classification]
- Anatomical Therapeutic Chemical (ATC) classification > N NERVOUS SYSTEM > N04 ANTI-PARKINSON DRUGS > N04B DOPAMINERGIC AGENTS > N04BC Dopamine agonists > N04BC05 Pramipexole
- USP drug classification > Antiparkinson Agents > Dopamine Agonists > Pramipexole
- Therapeutic category of drugs in Japan > 1  Agents affecting nervous system and sensory organs > 11  Agents affecting central nervous system > 116  Antiparkinsonian agents > 1169  Others
- Therapeutic category of drugs in Japan > 1  Agents affecting nervous system and sensory organs > 11  Agents affecting central nervous system > 119  Miscellaneous > 1190  Miscellaneous
- Drug groups > Neuropsychiatric agent > DG01472  Dopamine agonist > DG00863  Pramipexole
- Drug groups > Neuropsychiatric agent > DG01967  Antiparkinson agent > DG00863  Pramipexole
- Drug classes > Neuropsychiatric agent > DG01967  Antiparkinson agent
- Target-based classification of drugs > G Protein-coupled receptors > Rhodopsin family > Dopamine > DRD2
- Target-based classification of drugs > G Protein-coupled receptors > Rhodopsin family > Dopamine > DRD3
- Target-based classification of drugs > G Protein-coupled receptors > Rhodopsin family > Dopamine > DRD4
- New drug approvals in Europe [br08329.html] > European public assessment reports (EPAR) authorised medicine
- New drug approvals in Japan [br08318.html] > Drugs with new active ingredients

[Comment]
- Therapeutic category: 1169 1190
- ATC code: N04BC05
- Chemical structure group: DG00863
- Product (DG00863): D00559<JP/US>

[Cross-references]
- CAS: 191217-81-9
- PubChem: 7847625
- ChEBI: 51147 8356
- LigandBox: D00559
- J-GLOBAL: J1.992.469F
